# WNT3A
Organism: Homo sapiens
Identifier: P56704
Protein name: Protein Wnt-3a

Regulation collected from pathway and interaction resources:
WLS (Protein wntless homolog) activates WNT3A [HINT, IntAct, SIGNOR; PMID 22784633, 24768165, 33961781, 34315898, 20826466]
DKK1 (Dickkopf-related protein 1) inhibits WNT3A [ACSN, CellChatDB-cofactors, NetPath; PMID 11448771, 17804805, 22807036, 19339249]
PORCN (Protein-serine O-palmitoleoyltransferase porcupine) activates WNT3A [CellChatDB-cofactors, HINT, HPRD, SIGNOR, Wang; PMID 35831507, 10866835, 20826466]
FRZB (Secreted frizzled-related protein 3) inhibits WNT3A [CellChatDB-cofactors, CellPhoneDB, NetPath; PMID 17462603]
GPC4 (Glypican-4) activates WNT3A [SIGNOR; PMID 22302992]
RYK (Inactive tyrosine-protein kinase RYK) acts on WNT3A [HPRD, NetPath, PhosphoPoint, SPIKE; PMID 15454084]
SFRP1 (Secreted frizzled-related protein 1) inhibits WNT3A [CellChatDB-cofactors, CellPhoneDB, NetPath, Wang; PMID 17462603]
SFRP2 (Secreted frizzled-related protein 2) inhibits WNT3A [CellChatDB-cofactors, CellPhoneDB, NetPath, Wang; PMID 17462603]
WIF1 (Wnt inhibitory factor 1) inhibits WNT3A [CellChatDB-cofactors, CellPhoneDB, NetPath, Wang; PMID 19755491]
Signalling regulators without a cited paper, each activates WNT3A: ATP6V0A4, ATP6V0D1, ATP6V0D2, ATP6V1B1, ATP6V1D, ATP6V1F, ATP6V1G1, ATP6V1G2, ATP6V1G3, ATP6V1H, GLI1, GLI2, GLI3 [Wang]; RSPO1, RSPO2, RSPO3, RSPO4 [CellChatDB-cofactors]
Signalling regulators without a cited paper, each inhibits WNT3A: CER1, SFRP4, SFRP5 [CellChatDB-cofactors, CellPhoneDB, Wang]; CSNK1G1 [Wang]; DKK2, DKK4, DRAXIN, IGFBP4, NOTUM, SERPINF1, SOST, SOSTDC1 [CellChatDB-cofactors]
ERG (Transcriptional regulator ERG) induces transcription of WNT3A [SIGNOR; PMID 23913826]
FOXQ1 (Forkhead box protein Q1) induces transcription of WNT3A [TRRUST, DoRothEA confidence D; PMID 20145154]
MSX2 (Homeobox protein MSX-2) induces transcription of WNT3A [ExTRI, NTNU.Curated; PMID 21514273]
PRDM14 (PR domain zinc finger protein 14) regulates transcription of WNT3A [PAZAR, ReMap, DoRothEA confidence B; PMID 20953172]
hsa-miR-15a-5p targets the mRNA of WNT3A [miR2Disease, miRTarBase; PMID 18931683, 21106054]
hsa-miR-1236-3p targets the mRNA of WNT3A [miRTarBase; PMID 33133267]
hsa-miR-16 targets the mRNA of WNT3A [miRTarBase; PMID 18931683]
hsa-miR-195-3p targets the mRNA of WNT3A [ncRDeathDB; PMID 25174704]
hsa-miR-195-5p targets the mRNA of WNT3A [ncRDeathDB; PMID 25174704]
hsa-miR-503 targets the mRNA of WNT3A [miRTarBase; PMID 36555553]
Binding partners, no direction known: WNT3A [HPRD, NetPath; PMID 10557084, 15388793, 15454084, 17117926, 17462603, 18762249, 19020754, 19339249, 19755491, 19910923, 20093360]

Intercellular roles and location: adhesion, ecm, extracellular, intracellular, ligand, matrix adhesion, receptor, secreted
SIGNOR pathways: WNT Signaling
NetPath pathways: Wnt
SignaLink pathways: WNT